Enteric nervous system development enabled by emb Drer
Organism: Danio rerio
Type: Gene Ontology causal activity model

Activities:
1. activity of emb [mutant phenotype: PMID 40999499]
   is causally upstream of or within enteric nervous system development [mutant phenotype: PMID 40999499]

Gene products: emb